Pathway figure: Pathway for HER2 testing
Paper: Updated UK Recommendations for HER2 assessment in breast cancer. Emad A Rakha, et al. J Clin Pathol. 2015 Feb;68(2):93-99. PMC4316916, F2
